7(1)-hydroxychlorophyllide-a,NADPH:oxygen 7(1)-oxidoreductase
KEGG reaction R08204

Equation
7(1)-Hydroxychlorophyllide a + Oxygen + NADPH + H+ <=> Chlorophyllide b + 2 H2O + NADP+

Compounds
- H2O (C00001, H2O)
- NADPH (C00005, C21H30N7O17P3)
- NADP+ (C00006, C21H29N7O17P3)
- Oxygen (C00007, O2)
- H+ (C00080, H)
- 7(1)-Hydroxychlorophyllide a (C16540, C35H34MgN4O6)
- Chlorophyllide b (C16541, C35H32MgN4O6)

Substrate-product pairs
- NADPH / NADP+ (RC00001)
- 7(1)-Hydroxychlorophyllide a / Chlorophyllide b (RC00116)

Pathways
- Porphyrin metabolism (map00860)
- Metabolic pathways (map01100)
- Biosynthesis of secondary metabolites (map01110)

Enzymes
- 1.13.12.15 3,4-dihydroxyphenylalanine oxidative deaminase (EC 1.14.13.122)

Orthologs
- chlorophyllide a oxygenase (CAO, K13600): Arabidopsis CH1

Comment
- the second step of two-step reaction (see R10080, R08203+R08204)

Cross-references
- RHEA: 22139
